Left side:
- (5Z,8Z,11Z,14Z)-eicosatetraenoate [arachidonate]: CHEBI:32395; formula C20H31O2, charge -1; SMILES CCCCC/C=C\C/C=C\C/C=C\C/C=C\CCCC(=O)[O-]
- reduced [NADPH--hemoprotein reductase]: GENERIC:11964; reactive part FMNH2 (CHEBI:57618)
- O2 [dioxygen]: CHEBI:15379; formula O2, charge 0; SMILES O=O
Right side:
- 18-hydroxy-(5Z,8Z,11Z,14Z)-eicosatetraenoate [18-HETE(1−)]: CHEBI:63590; formula C20H31O3, charge -1; SMILES CCC(O)CC/C=C\C/C=C\C/C=C\C/C=C\CCCC(=O)[O-]
- oxidized [NADPH--hemoprotein reductase]: GENERIC:11965; reactive part FMN (CHEBI:58210)
- H2O [water]: CHEBI:15377; formula H2O, charge 0; SMILES O
- H(+) [hydron]: CHEBI:15378; formula H, charge 1; SMILES [H+]
Reaction SMILES (left to right): CCCCC/C=C\C/C=C\C/C=C\C/C=C\CCCC(=O)[O-].CC1=C(C)C=C2C(=C1)NC1=C(NC(=O)NC1=O)N2C[C@H](O)[C@H](O)[C@H](O)COP(=O)([O-])[O-].O=O>>CCC(O)CC/C=C\C/C=C\C/C=C\C/C=C\CCCC(=O)[O-].CC1=C(C)C=C2C(=C1)/N=C1/C(=O)[N-]C(=O)N=C1N2C[C@H](O)[C@H](O)[C@H](O)COP(=O)([O-])[O-].[H]O[H].[H+]
Status: approved, chemically balanced.

Enzymes curated in Swiss-Prot (14 proteins, 12 organisms):
- Homo sapiens (Human): CYP1A1, Cytochrome P450 1A1 (P04798; physiological direction left-to-right; experimental; PMID:15041462); CYP4F12, Cytochrome P450 4F12 (Q9HCS2; physiological direction left-to-right; experimental; PMID:11162607)
- Mus musculus (Mouse): Cyp4a12b, Cytochrome P450 4A12B (A2A974; physiological direction left-to-right; experimental; PMID:17112342); Cyp1a1, Cytochrome P450 1A1 (P00184; physiological direction left-to-right; by similarity)
- Balaenoptera acutorostrata (Common minke whale) (Balaena rostrata): CYP1A1, Cytochrome P450 1A1 (Q3LFU0; physiological direction left-to-right; by similarity)
- Canis lupus familiaris (Dog) (Canis familiaris): CYP1A1, Cytochrome P450 1A1 (P56590; physiological direction left-to-right; by similarity)
- Cavia porcellus (Guinea pig): CYP1A1, Cytochrome P450 1A1 (Q06367; physiological direction left-to-right; by similarity)
- Felis catus (Cat) (Felis silvestris catus): CYP1A1, Cytochrome P450 1A1 (Q5KQT7; physiological direction left-to-right; by similarity)
- Macaca fascicularis (Crab-eating macaque) (Cynomolgus monkey): CYP1A1, Cytochrome P450 1A1 (P33616; physiological direction left-to-right; by similarity)
- Macaca mulatta (Rhesus macaque): CYP1A1, Cytochrome P450 1A1 (Q6GUR1; physiological direction left-to-right; by similarity)
- Mesocricetus auratus (Golden hamster): CYP1A1, Cytochrome P450 1A1 (Q00557; physiological direction left-to-right; by similarity)
- Oryctolagus cuniculus (Rabbit): CYP1A1, Cytochrome P450 1A1 (P05176; physiological direction left-to-right; by similarity)
- Ovis aries (Sheep): CYP1A1, Cytochrome P450 1A1 (P56591; physiological direction left-to-right; by similarity)
- Rattus norvegicus (Rat): Cyp1a1, Cytochrome P450 1A1 (P00185; physiological direction left-to-right; by similarity)

Literature: PMID:17112342, PMID:15041462, PMID:11162607, PMID:9721182

These participants make up RHEA:39811: (5Z,8Z,11Z,14Z)-eicosatetraenoate + reduced [NADPH--hemoprotein reductase] + O2 = 18-hydroxy-(5Z,8Z,11Z,14Z)-eicosatetraenoate + oxidized [NADPH--hemoprotein reductase] + H2O + H(+)
General form of 1 reaction(s):
- (5Z,8Z,11Z,14Z)-eicosatetraenoate + reduced [NADPH--hemoprotein reductase] + O2 = (18R)-hydroxy-(5Z,8Z,11Z,14Z)-eicosatetraenoate + oxidized [NADPH--hemoprotein reductase] + H2O + H(+) (RHEA:48736)
